Complex: Casein kinase II complex, CKA1 variant
Organism: Saccharomyces cerevisiae S288C
Complex Portal accession: CPX-769
Also called: CK2; CK-2; CKII; casein kinase 2; casein kinase II; CSK21-CSK2B-CSK2C complex; Protein kinase CK2 variant 2
Assembly: Heterotetramer

Serine/threonine-protein kinase complex involved in regulation of cell cycle progression, presumably through phosphorylation of target proteins. CK2 may also have role(s) in inhibiting apoptosis.Phosphorylates serine or threonine residues proximal to acidic amino acids (consensus Ser-Xaa-Xaa-Acidic where acidic residue may be Glu, Asp, pSer or pTYr). Thought to be a dual-specificity kinase in yeast, also able to phosphorylate tyrosine residues, although with less favourable kinetic parameters. ATP or GTP can serve as a phosphate donor. Disruption of CKA1 or CKA2 is not lethal, but disruption of both is synthetic lethal. CKA1 and CKA2 functional overlap is not complete, as yeast with temperature sensitive alleles of CKA1 or CKA2 display distinct phenotypes and different combinations of CKA subunits affect substrate specificity and sub-cellular localization. Disruption of CKB1 or CKB2 causes sensitivity to NaCl and LiCl. Disruption of both CKB1 and CKB2 is not synthetic lethal, although the regulatory subunits are responsible for the structural integrity of the holoenzyme. Much of CK2B is phosphorylated on autophosphorylation site and also in a cell cycle-dependent manner.

Properties: Km for ATP=4.5uM, KM for GTP=50uM. MW = 155,000–160,000 Da CK2 isoenzymes composed of catalytic alpha and/or alpha-prime subunits with homodimers of regulatory beta2 or beta-prime2 subunits are apparently not formed.

Gene Ontology: protein serine/threonine kinase activity (GO:0004674); ATP binding (GO:0005524); protein kinase CK2 complex (GO:0005956); regulation of cell cycle (GO:0051726); GTP binding (GO:0005525)

Components:
1. CKA1 (Casein kinase II subunit alpha, UniProt P15790), 2 copies
2. CKB2 (Casein kinase II subunit beta', UniProt P38930), 1 copy
3. CKB1 (Casein kinase II subunit beta, UniProt P43639), 1 copy

EC: 2.7.11.1
Rhea reactions: RHEA:17989, RHEA:46608
Evidence: biological system reconstruction evidence based on inference from background scientific knowledge used in manual assertion (ECO:0005547)
References: PMID 7592778, PMID 12396231, PMID 16265593